Kinetic measurements of one enzymatic reaction
Escherichia coli: anhydro-N-acetylmuramic acid kinase (EC 2.7.1.170), anmK (P77570). Source: Recycling of the anhydro-N-acetylmuramic acid derived from cell wall murein involves a two-step conversion to N-acetylglucosamine-phosphate (PMID 15901686).
  - forward direction; cofactor Mg2+; recombinant; pH 7.5, 37 °C; Km(1,6-Anhydro-N-acetyl-beta-muramate) 0.001 M, concentration(ATP) 0.01 M, concentration(unknown compound) 0.0002 mg/ml, kcat 116.7 s^-1, Vmax 0.003 mol s^-1 g^-1, concentration(Mg2+) 0.02 M, concentration(1,6-Anhydro-N-acetyl-beta-muramate) 0.002 M, Km(ATP) 0.001 M
  - forward direction; cofactor Mg2+; rate law Product inhibition; recombinant; pH 7.5, 37 °C; concentration(Mg2+) 0.02 M, concentration(1,6-Anhydro-N-acetyl-beta-muramate) 0.002 M, concentration(ATP) 0.01 M, Ki(ADP) 0.0004 M, concentration(unknown compound) 0.0002 mg/ml

Reaction: ATP + H2O + 1,6-Anhydro-N-acetyl-beta-muramate <-> ADP + N-Acetylmuramate 6-phosphate (SABIO-RK)
Rhea Reaction: 24955 24954 24953 24952